5-chloro-2-(3-(4-phenyl-3,6-dihydro-1(2H)-pyridinyl)propyl)-4(3H)-quinazolinone
Mus musculus, Comparative Toxicogenomics Database, MeSH C498146

5-chloro-2-(3-(4-phenyl-3,6-dihydro-1(2H)-pyridinyl)propyl)-4(3H)-quinazolinone results in decreased activity of protein:
- Parp1 (PMID 15075382)
